acetone degradation I (to methylglyoxal)

Organisms with evidence: Homo sapiens, Mammalia, Mus musculus, Rattus norvegicus
Source: MetaCyc
The source copy stores no step order; order and directions below are inferred from shared metabolites.

Identifier: PWY-5451
Pathway class: Acetone Degradation
Linked pathways: acetoacetate -> mevalonate degradation; methylglyoxal -> methylglyoxal catabolism
Expected taxonomic range: Mammalia
References: PMID 10424765, 6706932, 6928621, 6389978, 2806080, 3943633, 12726989, 4055750, 963888, 4358273, 4624981

Summary:
General Background

There are two main sources for acetone production in organisms: the decarboxylation of acetoacetate (EC 4.1.1.4) and the dehydrogenation of isopropanol (EC 1.1.1.80). Acetoacetate decarboxylation is the major source of acetone in mammals, and arises from either lipolysis or amino acid degradation [PMID 12726989]. Acetoacetate decarboxylation may happen either enzymatically or non-enzymatically. The enzyme responsible for this reaction, acetoacetate decarboxylase, was first identified in the bacterium Clostridium acetobutylicum. However, the existence of this enzymatic activity in mammals, including rat and humans has been documented [PMID 4624981, 963888].

The conversion of isopropanol to acetone is catalyzed by the class I isozymes of the hepatic alcohol dehydrogenase family [PMID 4358273, 12726989]. Over the years, differences in the activity of enzymes from different sources have been noted [PMID 6389978]. For example, horse liver alcohol dehydrogenase could not react with isopropanol [Theorell51].

About This Pathway

Once acetone is formed, it can be metabolized in several pathways. One of these pathways involves its conversion to methylglyoxal in two consecutive steps via acetol as intermediate.

The production of methylglyoxal from acetone was proposed in 1984, based on studies of acetone metabolism in the rat [PMID 6706932]. The possible role of cytochrome P450s in acetone metabolism was recognized in 1980 [PMID 6928621], and cytochrome P450 2E1 was identified as both the acetone and acetol monooxygenases in liver microsomes from rabbit, rat and mouse [PMID 4055750, 3943633, 10424765].

This pathway is inducible, and can be induced by several agents (acetone, ethanol, pyrazole, imidazole, etc.) or under different physiological and pathological circumstances, such as fasting or diabetes mellitus [PMID 2806080].

Reactions in order:
1. acetone + a reduced [NADPH-hemoprotein reductase] + oxygen => hydroxyacetone + an oxidized [NADPH-hemoprotein reductase] + H2O (EC 1.14.14.1; RXN-8630)
   enzyme: acetone monooxygenase [Homo sapiens], encoded by CYP2E1 (P05181); located in endoplasmic reticulum membrane
   enzyme: acetone monooxygenase [Mus musculus], encoded by Cyp2e1 (Q05421); activated by acetone (allosteric)
2. hydroxyacetone + oxygen + a reduced [NADPH-hemoprotein reductase] => 1,1-dihydroxypropan-2-one + H2O + an oxidized [NADPH-hemoprotein reductase] (RXN-17625)
   enzyme: acetol monooxygenase [Mus musculus], encoded by Cyp2e1 (Q05421)
   enzyme: acetol monooxygenase [Homo sapiens], encoded by CYP2E1 (P05181); located in endoplasmic reticulum membrane
3. 1,1-dihydroxypropan-2-one => methylglyoxal + H2O (RXN-17626; spontaneous)

Genes (2): CYP2E1, Cyp2e1
